# Find-me signal (CX3CL1)
KEGG network element N01749, Homo sapiens
Type: Reference

## Definition
CASP3,ADAM10,ADAM17 -> CXCL1 -> CX3CR1 => MEGF8

## Steps
Step 1: CASP3,ADAM10,ADAM17 activates CXCL1.
Step 2: CXCL1 activates CX3CR1.
Step 3: CX3CR1 induces expression of MEGF8.

## Genes
CASP3; caspase 3 (GeneID 836)
ADAM10; ADAM metallopeptidase domain 10 (GeneID 102)
ADAM17; ADAM metallopeptidase domain 17 (GeneID 6868)
CXCL1; C-X-C motif chemokine ligand 1 (GeneID 2919)
CX3CR1; C-X3-C motif chemokine receptor 1 (GeneID 1524)
MEGF8; multiple EGF like domains 8 (GeneID 1954)

## Network maps
Efferocytosis (nt06535)

## Pathways
Efferocytosis (hsa04148)

## References
Li Y et al. Macrophage Efferocytosis in Cardiac Pathophysiology and Repair. Shock 55:177-188 (2021) doi:10.1097/SHK.0000000000001625
Tsai WH et al. CX3CL1(+) Microparticles-Induced MFG-E8 Enhances Apoptotic Cell Clearance by Alveolar Macrophages. Cells 10:cells10102583 (2021) doi:10.3390/cells10102583
Garton KJ et al. Tumor necrosis factor-alpha-converting enzyme (ADAM17) mediates the cleavage and shedding of fractalkine (CX3CL1). J Biol Chem 276:37993-8001 (2001) doi:10.1074/jbc.M106434200
Hundhausen C et al. The disintegrin-like metalloproteinase ADAM10 is involved in constitutive cleavage of CX3CL1 (fractalkine) and regulates CX3CL1-mediated cell-cell  adhesion. Blood 102:1186-95 (2003) doi:10.1182/blood-2002-12-3775
